MNXR192331: alpha-glucosidase

Reaction: 2 D-glucose (MNXM1364061) = nigerose (MNXM2409) + H2O (WATER)
Mass and charge balanced.
Compounds:
- D-glucose (MNXM1364061; chebi:4167), C6H12O6, charge 0, SMILES OC[C@H]1OC(O)[C@H](O)[C@@H](O)[C@@H]1O
- nigerose (MNXM2409; chebi:7570), C12H22O11, charge 0, SMILES OC[C@H]1O[C@H](O[C@H]2[C@H](O)[C@@H](CO)OC(O)[C@@H]2O)[C@H](O)[C@@H](O)[C@@H]1O
- H2O (WATER; mnx:WATER), H2O, charge 0, SMILES [H]O[H]
EC numbers: 3.2.1; 3.2.1.20 (alpha-glucosidase)

The same reaction in each source database:
- MetaCyc RXN0-5395: nigerose + H2O => 2 D-glucopyranose
- SABIO-RK 11697: H2O + Nigerose = 2 D-Glucose
- ModelSEED rxn47070: H2O + Nigerose = 2 D-Glucose
